indium phosphide
Mus musculus, Comparative Toxicogenomics Database, MeSH C090882

Effects on cell and tissue processes:
- indium phosphide results in increased positive regulation of cell death, in Macrophages, Cell Line (PMID 25527823)
- indium phosphide results in increased positive regulation of cell death, in Lung (PMID 25527823)
- indium phosphide results in increased positive regulation of cellular extravasation, in Lung, Leukocytes (PMID 25527823)
